Solute carrier family 28 member 3 (SLC28A3, UniProt Q9HAS3)

Organism: Homo sapiens

Transport
Mercaptopurine: Cytosol <=> Extracellular Space; Sodium: Cytosol <=> Extracellular Space; transporter in Cell Membrane
Gemcitabine: Extracellular Space => Cytoplasm; transporter in Cell Membrane
Zidovudine: Extracellular Space => Cytoplasm (Active); transporter in Cell Membrane

Function
Sodium-dependent, pyrimidine- and purine-selective. Involved in the homeostasis of endogenous nucleosides. Exhibits the transport characteristics of the nucleoside transport system cib or N3 subtype (N3/cib) (with marked transport of both thymidine and inosine). Employs a 2:1 sodium/nucleoside ratio. Also able to transport gemcitabine, 3'-azido-3'-deoxythymidine (AZT), ribavirin and 3-deazauridine